MNXR155968: DNA synthesis LLA specific

Reaction: DNA composition lactis specific (MNXM1092065) + 100 diphosphate (MNXM11) + 137 ADP (MNXM40333) + 137 phosphate (MNXM9) = 32 dATP (MNXM286) + 18 dGTP (MNXM344) + 18 dCTP (MNXM360) + 32 dTTP (MNXM394) + 137 ATP (MNXM3) + 137 H2O (WATER)
Not balanced or not checked.
Compounds:
- DNA composition lactis specific (MNXM1092065; biggM:DNA_LLA)
- diphosphate (MNXM11; chebi:33019), HO7P2, charge -3, SMILES [H]OP(=O)([O-])OP(=O)([O-])[O-]
- ADP (MNXM40333; chebi:456216), C10H12N5O10P2, charge -3, SMILES NC1=NC=NC2=C1N=CN2[C@@H]1O[C@H](COP(=O)([O-])OP(=O)([O-])[O-])[C@@H](O)[C@H]1O
- phosphate (MNXM9; chebi:43474), HO4P, charge -2, SMILES [H]OP(=O)([O-])[O-]
- dATP (MNXM286; chebi:61404), C10H12N5O12P3, charge -4, SMILES NC1=NC=NC2=C1N=CN2[C@H]1C[C@H](O)[C@@H](COP(=O)([O-])OP(=O)([O-])OP(=O)([O-])[O-])O1
- dGTP (MNXM344; chebi:61429), C10H12N5O13P3, charge -4, SMILES NC1=NC2=C(N=CN2[C@H]2C[C@H](O)[C@@H](COP(=O)([O-])OP(=O)([O-])OP(=O)([O-])[O-])O2)C(=O)N1
- dCTP (MNXM360; chebi:61481), C9H12N3O13P3, charge -4, SMILES NC1=NC(=O)N([C@H]2C[C@H](O)[C@@H](COP(=O)([O-])OP(=O)([O-])OP(=O)([O-])[O-])O2)C=C1
- dTTP (MNXM394; chebi:37568), C10H13N2O14P3, charge -4, SMILES CC1=CN([C@H]2C[C@H](O)[C@@H](COP(=O)([O-])OP(=O)([O-])OP(=O)([O-])[O-])O2)C(=O)NC1=O
- ATP (MNXM3; chebi:30616), C10H12N5O13P3, charge -4, SMILES NC1=NC=NC2=C1N=CN2[C@@H]1O[C@H](COP(=O)([O-])OP(=O)([O-])OP(=O)([O-])[O-])[C@@H](O)[C@H]1O
- H2O (WATER; mnx:WATER), H2O, charge 0, SMILES [H]O[H]

The same reaction in each source database:
- BiGG DNAS_LLA (DNA synthesis LLA specific): 1.37 ADP C10H12N5O10P2 + 1.37 H+ + 1.37 Phosphate + Diphosphate + 0.01 DNA composition  lactis specific = 1.37 ATP C10H12N5O13P3 + 0.32 DATP C10H12N5O12P3 + 0.18 DCTP C9H12N3O13P3 + 0.18 DGTP C10H12N5O13P3 + 0.32 DTTP C10H13N2O14P3 + 1.37 H2O H2O
